Relations of Homo sapiens LRIF1 in Comparative Toxicogenomics Database, through Pathway Commons

LRIF1 is affected by Lactic Acid [PMID 30851411]; N(alpha)-methyl-L-tryptophan [PMID 31054353]; Silver [PMID 26014281]; Zinc deficiency [PMID 18593933]; acrylamide [PMID 32763439]; aflatoxin M1 [PMID 30928695]; benzo[a]pyrene [PMID 22316170, 27901495]; bisphenol A [PMID 31601247]; cadmium sulfate [PMID 21783983]; caffeine [PMID 35688186]; copper(II) sulfate [PMID 19549813]; cyclosporin A [PMID 20106945]; doxorubicin [PMID 29803840]; ethyl methanesulfonate [PMID 23649840]; formaldehyde [PMID 23649840]; gold molecular entity [PMID 34973136]; hydrogen peroxide [PMID 20044591]; methyl methanesulfonate [PMID 23649840]; methylisothiazolinone [PMID 31629900]; nickel atom [PMID 23195993]; paracetamol [PMID 21420995]; silicon dioxide [PMID 25895662]; sodium arsenite [PMID 29319823, 34032870]; urethane [PMID 28818685]; valproic acid [PMID 25979313, 29154799].